T-2 Toxin
organism not stated, Comparative Toxicogenomics Database, MeSH D013605

T-2 Toxin results in increased activity of protein:
- PPARG, TGFB1 (PMID 35792220)

Effects on cell and tissue processes:
- T-2 Toxin results in increased positive regulation of autophagy, in Heart (PMID 35792220)
- T-2 Toxin results in increased positive regulation of cellular extravasation, in Heart, Leukocytes (PMID 35792220)
- T-2 Toxin results in increased positive regulation of inflammatory response, in Heart (PMID 35792220)
- T-2 Toxin results in increased positive regulation of necrotic cell death, in Myocytes, Cardiac (PMID 35792220)
- [T-2 Toxin results in increased activity of PPARG protein] which results in increased positive regulation of peroxisome proliferator activated receptor signaling pathway, in Heart (PMID 35792220)
- T-2 Toxin results in increased positive regulation of reactive oxygen species biosynthetic process, in Heart (PMID 35792220)
- T-2 Toxin results in increased positive regulation of response to endoplasmic reticulum stress, in Heart (PMID 35792220)
- [T-2 Toxin results in increased activity of TGFB1 protein] which results in increased positive regulation of SMAD protein signal transduction, in Heart (PMID 35792220)
- T-2 Toxin results in increased positive regulation of vascular permeability, in Capillaries (PMID 35792220)
- [Ascorbic Acid results in decreased response to mycotoxin] which results in decreased susceptibility to T-2 Toxin (PMID 35792220)
- [CAT results in decreased response to mycotoxin] which results in decreased susceptibility to T-2 Toxin (PMID 35792220)
- [Methylprednisolone results in decreased response to mycotoxin] which results in decreased susceptibility to T-2 Toxin (PMID 35792220)
- [Pioglitazone results in decreased response to mycotoxin] which results in decreased susceptibility to T-2 Toxin (PMID 35792220)
- [Selenium results in decreased response to mycotoxin] which results in decreased susceptibility to T-2 Toxin (PMID 35792220)
- [Sirolimus results in decreased response to mycotoxin] which results in decreased susceptibility to T-2 Toxin (PMID 35792220)
